19S-20S-PA28-alphabeta hybrid proteasome complex
Organism: Homo sapiens
Complex Portal accession: CPX-9082
Assembly: Hetero 54-mer

Multi-enzyme complex that functions as the primary degradation machinery for the selective turnover of surplus or damaged proteins within the cell. Proteins targeted for degradation are covalently labelled with polyubiquitin chains which are recognized and removed by the proteasome. The core contains the protease active sites (chymotrypsin-like, trypsin-like and peptidylglutamyl-peptide hydrolysing) that perform the proteolysis reactions in an internal chamber. Regulatory particles referred to as 'caps' act as a discriminating gateway for potential substrates. Formed upon induction by IFN-gamma, this double-capped hybrid proteasome complex comprises the proteasome regulator PA28alpha-beta (PSME1-Q06323, PSME2-Q9UL46) at one end of the 20S catalytic core (CPX-8806), and the 19S regulatory particle (CPX-8964) at the other end. Protein degradation is directed in an ubiquitin and ATP-dependent manner by the 19S cap, while the PA28alpha-beta cap acts through an ATP and ubiquitin independent pathway. The 19S cap is thought to determine the rate of protein hydrolysis, while the PA28alpha-beta cap is thought to allosterically modify the 20S core's active sites to increase production of suitable peptides for MHC class 1 presentation. In contrast to PA28alphabeta-20S proteasome, the 19S-20S-PA28alpha-beta hybrid proteasome generates an altered pattern of cleavage products, without altering the mean peptide length.

Properties: Complex comprised of the 20S Proteasome (CPX-8806), a four-ringed stacked barrel comprised of 14 alpha (1-7) and 14 beta (1-7) subunits, the 19S regulatory particle (CPX-8964) and the PA28alpha-beta heptameric activator. The catalytic inner chamber of the 20S proteasome is encircled by two seven-membered rings of beta subunits of which only beta-1 (P28072), beta-2 (Q99436) and beta-5 (P28074) have retained catalytic activity. Alpha subunits form two seven-membered outer rings which allow substrate entry. Entry to the 20S inner chamber is sealed by intertwining extended N-termini of the seven alpha subunits in the resting state, but binding to a proteasome activator shifts the N-termini, opening the gate to substrate entry. The 19S regulatory particle is subdivided into two subcomplexes, the lid and the base. The lid is composed of nine non-ATPase subunits (PSMD3, PSMD6-8, PSMD11-14 and SEM1), and the base, a ring of six different AAA+ family ATPases (PSMC1-6), as well as three ubiquitin receptors (PSMD2, PSMD4 and ADRM1). PSMD4 (P55036) acts as the hinge between the lid and base subcomplexes of the 19S, where it stabilizes the lid-base interaction and recognizes the ubiquitin chain. PSMD4 also acts as the hinge between the 20S Proteasome and the 19S regulatory particle. The heteroheptameric PA28alpha-beta activator exists in both a 4-alpha/3-beta arrangement as well as a 3-alpha/4-beta arrangement, of which the latter is suspected to have higher 20S affinity in the cell.

Gene Ontology: threonine-type endopeptidase activity (GO:0004298); cellular response to type I interferon (GO:0071357); cytosol (GO:0005829); regulation of proteasomal protein catabolic process (GO:0061136); response to oxidative stress (GO:0006979); deubiquitinase activity (GO:0101005); proteasome complex (GO:0000502)

Components:
1. PSMD11 (26S proteasome non-ATPase regulatory subunit 11, UniProt O00231), 1 copy
2. PSMD12 (26S proteasome non-ATPase regulatory subunit 12, UniProt O00232), 1 copy
3. PSMD14 (Ubiquitin C-terminal hydrolase PSMD14, UniProt O00487), 1 copy
4. PSMA7 (Proteasome subunit alpha type-7, UniProt O14818), 2 copies
5. PSMD3 (26S proteasome non-ATPase regulatory subunit 3, UniProt O43242), 2 copies
6. PSMC3 (26S proteasome regulatory subunit 6A, UniProt P17980), 1 copy
7. PSMB1 (Proteasome subunit beta type-1, UniProt P20618), 2 copies
8. PSMA1 (Proteasome subunit alpha type-1, UniProt P25786), 2 copies
9. PSMA2 (Proteasome subunit alpha type-2, UniProt P25787), 2 copies
10. PSMA3 (Proteasome subunit alpha type-3, UniProt P25788), 2 copies
11. PSMA4 (Proteasome subunit alpha type-4, UniProt P25789), 2 copies
12. PSMA5 (Proteasome subunit alpha type-5, UniProt P28066), 2 copies
13. PSMB4 (Proteasome subunit beta type-4, UniProt P28070), 2 copies
14. PSMB6 (Proteasome subunit beta type-6, UniProt P28072), 2 copies
15. PSMB5 (Proteasome subunit beta type-5, UniProt P28074), 2 copies
16. PSMC2 (26S proteasome regulatory subunit 7, UniProt P35998), 1 copy
17. PSMC4 (26S proteasome regulatory subunit 6B, UniProt P43686), 1 copy
18. PSMD8 (26S proteasome non-ATPase regulatory subunit 8, UniProt P48556), 1 copy
19. PSMB3 (Proteasome subunit beta type-3, UniProt P49720), 2 copies
20. PSMB2 (Proteasome subunit beta type-2, UniProt P49721), 2 copies
21. PSMD7 (26S proteasome non-ATPase regulatory subunit 7, UniProt P51665), 1 copy
22. PSMD4 (26S proteasome non-ATPase regulatory subunit 4, UniProt P55036), 1 copy
23. SEM1 (26S proteasome complex subunit SEM1, UniProt P60896), 1 copy
24. PSMA6 (Proteasome subunit alpha type-6, UniProt P60900), 2 copies
25. PSMC1 (26S proteasome regulatory subunit 4, UniProt P62191), 1 copy
26. PSMC5 (26S proteasome regulatory subunit 8, UniProt P62195), 1 copy
27. PSMC6 (26S proteasome regulatory subunit 10B, UniProt P62333), 1 copy
28. PSME1 (Proteasome activator complex subunit 1, UniProt Q06323), 4 copies
29. PSMD2 (26S proteasome non-ATPase regulatory subunit 2, UniProt Q13200), 1 copy
30. PSMD6 (26S proteasome non-ATPase regulatory subunit 6, UniProt Q15008), 1 copy
31. ADRM1 (Proteasomal ubiquitin receptor ADRM1, UniProt Q16186), 1 copy
32. PSMB7 (Proteasome subunit beta type-7, UniProt Q99436), 2 copies
33. PSMD1 (26S proteasome non-ATPase regulatory subunit 1, UniProt Q99460), 1 copy
34. PSME2 (Proteasome activator complex subunit 2, UniProt Q9UL46), 4 copies
35. PSMD13 (26S proteasome non-ATPase regulatory subunit 13, UniProt Q9UNM6), 1 copy

EC: 3.4.19.-, 3.4.25.1
Evidence: biological system reconstruction evidence based on inference from background scientific knowledge used in manual assertion (ECO:0005547)
References: PMID 12032076, PMID 35625547, PMID 37508510